puraa (ZFIN:ZDB-GENE-040624-8)
GO-CAM causal activity model. Organism: Danio rerio.

Annotated activities:
- puraa has double-stranded DNA binding [direct assay: PMID 15464585]